NADPH-dependent diflavin oxidoreductase 1 (gene NDOR1, UniProt Q1JPJ0, BMDBP00909)

Organism: Bos taurus
Type: enzyme
EC: 1.18.1.-
General function: Inorganic ion transport and metabolism
Specific function: Component of the cytosolic iron-sulfur (Fe-S) protein assembly (CIA) machinery. Required for the maturation of extramitochondrial Fe-S proteins. Part of an electron transfer chain functioning in an early step of cytosolic Fe-S biogenesis. Transfers electrons from NADPH to the Fe/S cluster of CIAPIN1.

Associated metabolites:
NADP; FAD